4-benzyl-2-methyl-1,2,4-thiadiazolidine-3,5-dione
Mus musculus, Comparative Toxicogenomics Database, MeSH C494356

4-benzyl-2-methyl-1,2,4-thiadiazolidine-3,5-dione results in increased expression of protein:
- Ccnd1, Myc (PMID 22785175)

4-benzyl-2-methyl-1,2,4-thiadiazolidine-3,5-dione results in decreased activity of protein:
- Gsk3b (PMID 22785175)

4-benzyl-2-methyl-1,2,4-thiadiazolidine-3,5-dione affects the phosphorylation of protein:
- Mapt (PMID 24254769)

Interactions in context:
- 4-benzyl-2-methyl-1,2,4-thiadiazolidine-3,5-dione inhibits the reaction [Kainic Acid results in decreased expression of BCL2 protein] (PMID 25453207)
- 4-benzyl-2-methyl-1,2,4-thiadiazolidine-3,5-dione promotes the reaction [Valproic Acid inhibits the reaction [Kainic Acid results in decreased expression of BCL2 protein]] (PMID 25453207)
- 4-benzyl-2-methyl-1,2,4-thiadiazolidine-3,5-dione inhibits the reaction [Kainic Acid results in increased cleavage of CASP3 protein] (PMID 25453207)
- 4-benzyl-2-methyl-1,2,4-thiadiazolidine-3,5-dione promotes the reaction [Valproic Acid inhibits the reaction [Kainic Acid results in increased cleavage of CASP3 protein]] (PMID 25453207)
- 4-benzyl-2-methyl-1,2,4-thiadiazolidine-3,5-dione inhibits the reaction [gastrodin inhibits the reaction [Glucose results in decreased activity of CAT protein]] (PMID 33764184)
- 4-benzyl-2-methyl-1,2,4-thiadiazolidine-3,5-dione inhibits the reaction [Kainic Acid results in decreased phosphorylation of GSK3B protein] (PMID 25453207)
- 4-benzyl-2-methyl-1,2,4-thiadiazolidine-3,5-dione promotes the reaction [Valproic Acid inhibits the reaction [Kainic Acid results in decreased phosphorylation of GSK3B protein]] (PMID 25453207)
- 4-benzyl-2-methyl-1,2,4-thiadiazolidine-3,5-dione inhibits the reaction [[Glucose co-treated with gastrodin] affects the localization of NFE2L2 protein] (PMID 33764184)

Effects on cell and tissue processes:
- 4-benzyl-2-methyl-1,2,4-thiadiazolidine-3,5-dione inhibits the reaction [gastrodin inhibits the reaction [Glucose results in decreased cellular metabolic process]], in Myocytes, Cardiac, Cell Line (PMID 33764184)
- 4-benzyl-2-methyl-1,2,4-thiadiazolidine-3,5-dione inhibits the reaction [gastrodin inhibits the reaction [[Glucose results in increased detection of oxidative stress] which results in decreased activity of CAT protein]], in Myocytes, Cardiac, Cell Line (PMID 33764184)
- 4-benzyl-2-methyl-1,2,4-thiadiazolidine-3,5-dione inhibits the reaction [gastrodin inhibits the reaction [[Glucose results in increased detection of oxidative stress] which results in decreased superoxide dismutase activity]], in Myocytes, Cardiac, Cell Line (PMID 33764184)
- 4-benzyl-2-methyl-1,2,4-thiadiazolidine-3,5-dione inhibits the reaction [[Glucose results in increased detection of oxidative stress] which results in decreased abundance of Glutathione], in Myocytes, Cardiac, Cell Line (PMID 33764184)
- 4-benzyl-2-methyl-1,2,4-thiadiazolidine-3,5-dione inhibits the reaction [gastrodin inhibits the reaction [Glucose results in increased lactate dehydrogenase activity]], in Myocytes, Cardiac, Cell Line, Extracellular Fluid (PMID 33764184)
- 4-benzyl-2-methyl-1,2,4-thiadiazolidine-3,5-dione inhibits the reaction [[[Glucose co-treated with gastrodin] affects protein import into nucleus] which affects the import of NFE2L2 protein], in Myocytes, Cardiac, Cell Line, Cell Nucleus (PMID 33764184)
- 4-benzyl-2-methyl-1,2,4-thiadiazolidine-3,5-dione inhibits the reaction [gastrodin inhibits the reaction [Glucose results in decreased superoxide dismutase activity]], in Myocytes, Cardiac, Cell Line (PMID 33764184)
